# SO1393 regulon

Organism: Shewanella sp MR-7
Source: RegPrecise 3
Regulator type: Transcription factor
Regulation mode: repressor
Size: 2 genes in 2 operons
Method: comparative genomics reconstruction; positions are relative to the first gene's start codon

Regulated operons:
- SO1392. Sites: GGTAGACAACTCAGTCTACT at -208 (score 6.5); AGTAGACAGACTGGTCTACA at -173 (score 5.6). Genes: SO1392 (Shewmr7_2885): hypothetical HPP domain-containing protein.
- SO1393. Sites: TGTAGACCAGTCTGTCTACT at -98 (score 5.6); AGTAGACTGAGTTGTCTACC at -63 (score 6.5). Genes: SO1393 (Shewmr7_2884): Transcriptional regulator, TetR family.

Regulator family: TetR
Regulator locus tag: Shewmr7_2884
Regulog: SO1393 - Shewanellaceae
